A pathway curated in 1 organisms.

Members:
- Germacradienol/geosmin synthase (EC 4.2.3.22, 4.2.3.75, 4.1.99.16), 1 protein: (2E,6E)-farnesyl diphosphate + H2O = (1E,4S,5E,7R)-germacra-1(10),5-dien-11-ol + diphosphate; (1E,4S,5E,7R)-germacra-1(10),5-dien-11-ol + H2O = (-)-geosmin + acetone; (2E,6E)-farnesyl diphosphate = (-)-germacrene D + diphosphate

Pathway: geosmin biosynthesis (secondary metabolite biosynthesis).
